Curated chemical-gene interactions, Comparative Toxicogenomics Database
Organism: Rattus norvegicus

Interactions in context:
- the compound inhibits the reaction [Palmitic Acid results in increased expression of CASP1 protein] (PMID 30259999)
- the compound inhibits the reaction [Fructose results in increased expression of CASP3 protein] (PMID 29430716)
- the compound inhibits the reaction [Palmitic Acid results in increased expression of CASP3 mRNA] (PMID 30259999)
- the compound inhibits the reaction [Palmitic Acid results in increased expression of CASP3 protein] (PMID 30259999)
- the compound inhibits the reaction [Fructose results in increased expression of EIF2AK2 protein] (PMID 29430716)
- the compound inhibits the reaction [Palmitic Acid results in increased expression of EIF2AK2 mRNA] (PMID 30259999)
- the compound inhibits the reaction [Palmitic Acid results in increased expression of EIF2AK2 protein] (PMID 30259999)
- the compound inhibits the reaction [Palmitic Acid results in increased expression of IL6 mRNA] (PMID 30259999)
- the compound inhibits the reaction [Fructose results in increased expression of MAPK8 protein] (PMID 29430716)
- the compound inhibits the reaction [Palmitic Acid results in increased expression of and results in increased phosphorylation of MAPK8 protein] (PMID 30259999)
- the compound inhibits the reaction [Palmitic Acid results in increased expression of MAPK8 mRNA] (PMID 30259999)
- the compound inhibits the reaction [Palmitic Acid results in increased expression of NFKB1 mRNA] (PMID 30259999)
- the compound inhibits the reaction [Palmitic Acid results in increased expression of NLRP3 mRNA] (PMID 30259999)
- the compound inhibits the reaction [Palmitic Acid results in increased expression of NOS2 mRNA] (PMID 30259999)
- the compound inhibits the reaction [Palmitic Acid results in increased expression of TNF mRNA] (PMID 30259999)

Effects on cell and tissue processes:
- the compound inhibits the reaction [Fructose results in increased apoptotic process], in Kidney Tubules, Epithelial Cells, Cell Line (PMID 29430716)
- the compound inhibits the reaction [Palmitic Acid results in increased apoptotic process], in Myocytes, Cardiac, Cell Line (PMID 30259999)
- the compound inhibits the reaction [Palmitic Acid results in increased lactate dehydrogenase activity], in Myocytes, Cardiac, Cell Line, Extracellular Space (PMID 30259999)
- the compound inhibits the reaction [Fructose results in increased reactive oxygen species biosynthetic process], in Kidney Tubules, Epithelial Cells, Cell Line (PMID 29430716)
- the compound inhibits the reaction [Palmitic Acid results in increased reactive oxygen species biosynthetic process], in Myocytes, Cardiac, Cell Line (PMID 30259999)

Compound: imoxin (MeSH C587358)
